9-nitrophenanthrene
Danio rerio, Comparative Toxicogenomics Database, MeSH C042309

9-nitrophenanthrene results in increased expression of mRNA:
- cyp1a (PMID 28186253)

9-nitrophenanthrene results in increased expression of protein:
- cyp1a (PMID 29094189)

Interactions in context:
- 9-nitrophenanthrene binds to and results in increased activity of AHR1A protein (PMID 28186253)
- 9-nitrophenanthrene binds to and results in increased activity of AHR1B protein (PMID 28186253)
- 9-nitrophenanthrene binds to and results in increased activity of AHR2 protein (PMID 28186253)

Effects on cell and tissue processes:
- [9-nitrophenanthrene affects larval development] which affects axis specification, in Body Regions (PMID 29094189)
- [9-nitrophenanthrene affects larval behavior] which affects chemosensory behavior (PMID 29094189)
- 9-nitrophenanthrene affects embryo development, in Embryo, Nonmammalian (PMID 29094189)
- [9-nitrophenanthrene affects larval development] which affects eye development, in Body Regions (PMID 29094189)
- 9-nitrophenanthrene affects larval behavior (PMID 29094189)
- [9-nitrophenanthrene affects larval behavior] which affects optomotor response (PMID 29094189)
- 9-nitrophenanthrene affects larval development, in Body Regions (PMID 29094189)
- 9-nitrophenanthrene affects larval development, in Yolk Sac (PMID 29094189)
- 9-nitrophenanthrene affects larval development, in Jaw (PMID 29094189)
- [9-nitrophenanthrene affects larval development] which affects pectoral fin development, in Body Regions (PMID 29094189)
- [9-nitrophenanthrene affects larval development] which affects pericardium development, in Body Regions (PMID 29094189)
- 9-nitrophenanthrene affects regulation of embryonic development, in Embryo, Nonmammalian (PMID 28186253)
